Signalling family: CXCL
Organism: Homo sapiens
Source: Raredon 2019

Ligand -> receptor pairs (+ joins subunits):
- CXCL12 -> ACKR3
- CXCL12 -> CXCR4

Ligand-side genes: CXCL12 (Stromal cell-derived factor 1)
Receptor genes: ACKR3 (Atypical chemokine receptor 3); CXCR4 (C-X-C chemokine receptor type 4)